Drug group: Vasodilator, ergot alkaloid
KEGG drug group DG01963

[Class]
Neuropsychiatric agent
DG01964  Ergot alkaloid

[Members]
Dihydroergotoxine
D07839  Dihydroergotoxine
D02268  Ergoloid mesylates (USP); Dihydroergotoxine mesilate (JP18)
Nicergoline
D01290  Nicergoline (JP18/USAN/INN)  <JP>
D08271  Nicergoline tartrate
Dihydroergocristine
D07834  Dihydroergocristine (BAN)
D07833  Dihydroergocristine mesilate (BAN)
D07218  Metergoline (INN)
